A drug

[Properties]
  Formula: C13H16N4O2
  Exact mass: 260.1273
  Mol weight: 260.29

[Efficacy]
  Antiprotozoal

[Targets]
  dihydrofolate reductase

[Pathways of the targets]
  Pyrimidine metabolism (ko00240)
  One carbon pool by folate (ko00670)
  Folate biosynthesis (ko00790)

[Interactions]
  DDI search

[Class]
  Antiparasitic
  DG01932  Antifolate, antiprotozoal

This drug is Diaveridine (USAN/INN).
KEGG drug D03771

[Classification]
  Drug groups > Antiparasitic > DG01932  Antifolate, antiprotozoal

[Comment]
  Veterinary medicine

[Cross-references]
  CAS: 5355-16-8
  PubChem: 17397860
  PDB-CCD: KUP[PDBj]
  LigandBox: D03771
  NIKKAJI: J9.549D
